DPYSL5 (Homo sapiens): relations recorded in Comparative Toxicogenomics Database
Pathway Commons computed the links between genes from records about chemicals. Many just mean that two genes share a chemical or a treatment in the cited papers.

DPYSL5 has its expression controlled by FGF2 [PMID 37664457]; NOG [PMID 27188386].
DPYSL5 is affected by N(alpha)-methyl-L-tryptophan [PMID 31054353]; aflatoxin B1 [PMID 30157460]; aldehyde [PMID 25014914]; benzo[a]pyrene [PMID 27901495]; bis(2-ethylhexyl) phthalate [PMID 31163220]; butanal [PMID 26079696]; cisplatin [PMID 27392435]; dorsomorphin [PMID 27188386]; fonofos [PMID 22847954]; ivermectin [PMID 32959892]; parathion [PMID 22847954]; pentanal [PMID 26079696]; phenylmercury acetate [PMID 26272509, 27188386]; propanal [PMID 26079696]; sunitinib [PMID 31533062]; terbufos [PMID 22847954]; trichostatin A [PMID 24935251, 26272509, 27188386]; triclosan [PMID 30510588]; uranium atom [PMID 15672453]; valproic acid [PMID 23179753, 25979313, 29154799].